PACSIN1: innate immunity interactions
Curated in InnateDB. Organism: Homo sapiens.

FASLG interacts with PACSIN1 (physical association). coimmunoprecipitation, epithelial cell, embryonic kidney cell line, PMID 24291222; pull down, PMID 16318909; anti bait coimmunoprecipitation, PMID 16318909; anti tag coimmunoprecipitation, PMID 16318909